Pathway figure: Methylosystem for Cancer Sieging Strategy
Paper: Methylosystem for Cancer Sieging Strategy. Shotaro Tatekawa, et al. Cancers (Basel). 2021 Oct;13(20):5088. PMC8534198, F4
Text mining of the figure suggests these Homo sapiens genes: ALKBH5, FTO, WTAP, METTL14, METTL3, YTHDF2, NNMT

Caption: RNA methylation pathway and NAD+ salvage pathway in cancer. In tumor tissues, heterogeneous cell populations exert differential functions of the RNA methylation pathway (A) and the NAD+ salvage pathway (B), which are examples of the methylosystem. Nicotinamide metabolism is shown as the NAD+ salvage pathway in the correlation of the kynurenine pathway and the one-carbon pathway. Although NAD+ can be synthesized from tryptophan in the kynurenine pathway, this metabolic pathway is less effective in humans than in mice. 2PY, N-methyl-2-pyridone-5-carboxamide; 4PY, N-methyl-4-pyridone-3-carboxamide; NAD+, nicotinamide adenine dinucleotide; SAM, S-adenosylmethionine; SAH, S-adenosyl-homocysteine. Asterisks indicate dietary intake. Asterisks (*) indicate ones from diet.
